chemokine
Organism: Homo sapiens
Source: Baccin2019, subclass

Members (33):
CCL1, CCL11, CCL13, CCL19, CCL2, CCL20, CCL21, CCL22, CCL23, CCL24, CCL25, CCL28, CCL3, CCL3L1, CCL4, CCL4L1, CCL7, CCL8, CXCL1, CXCL10, CXCL12, CXCL13, CXCL16, CXCL2, CXCL3, CXCL5, CXCL6, CXCL9, H3BSR6, PF4, PF4V1, XCL1, XCL2